L-alloisoleucyl-[CmaA peptidyl-carrier protein] (cpd42131) in ModelSEED biochemistry

Formed in:
- ATP + ACP + (+)-threo-2-amino-3-methylpentanoate <=> PPi + AMP + L-alloisoleucyl-[CmaA peptidyl-carrier protein] (rxn52124)
Consumed in:
- L-alloisoleucyl-[CmaA peptidyl-carrier protein] <=> L-alloisoleucyl-[CmaD peptidyl-carrier protein] (rxn52125)